Reaction: H(+) + O-(S-2E-decenoylpantetheine-4'-phosphoryl)-L-serine residue + NADPH = NADP(+) + O-(S-decanoylpantetheine-4'-phosphoryl)-L-serine residue
Mass and charge balanced.

The same reaction in each source database:
- MetaCyc: a decanoyl-[acp] + NADP+ <= a (2E)-dec-2-enoyl-[acp] + NADPH + H+
- MetaCyc: a decanoyl-[acp domain within a fatty acid synthase] + NADP+ <= a (2E)-dec-2-enoyl-[acp domain within a fatty acid synthase] + NADPH + H+

Names: trans-Delta2-decenoyl-[acp]reductase; enoyl-[acyl-carrier-protein] reductase (NADPH, Si-specific); enoyl-[acyl-carrier-protein] reductase; enoyl-[acyl-carrier-protein] reductase (NADPH, Re-specific); fatty-acid synthase system; fatty-acyl-CoA synthase system
EC numbers: 1.3.1.10 (enoyl-[acyl-carrier-protein] reductase (NADPH, Si-specific)); 1.3.1.104 (enoyl-[acyl-carrier-protein] reductase); 1.3.1.39 (enoyl-[acyl-carrier-protein] reductase (NADPH, Re-specific)); 2.3.1.85 (fatty-acid synthase system); 2.3.1.86 (fatty-acyl-CoA synthase system)
Source identifiers: MetaCyc RXN-9530, MetaCyc RXN66-629
MetaNetX MNXR122849
